Role of the Tomato Non-Ripening Mutation in Regulating Fruit Quality Elucidated Using iTRAQ Protein Profile Analysis
Role of the Tomato Non-Ripening Mutation in Regulating Fruit Quality Elucidated Using iTRAQ Protein Profile Analysis. Xin-Yu Yuan, et al. PLoS One. 2016;11(10):e0164335. PMC5061430, F6

The metabolic pathways were constructed based on the KEGG pathway analysis. Dashed arrows represent the multiple steps between two compounds, the red colored text indicates the accumulated proteins, the green colored text indicates decreased expressed proteins in the Nor mutant tomato fruits, and the boldfaced text represents the proteins listed in .

Text mining of the figure suggests these Homo sapiens genes: CAT, MB, COMT, 100187907, ATF6, EED, BAK1, CAD, ERF
